Type: synthetic organic

Targets:
Casein kinase 2 (inhibitor, inhibition, selective; pIC50 9.0; rat; PMID 21870818)
Casein kinase 2 (inhibitor, inhibition, selective; pIC50 8.6; human; PMID 21870818)
Pim-1 proto-oncogene, serine/threonine kinase [PIM1] (inhibitor, inhibition; pIC50 5.6; human; PMID 21870818)

Ligand: CX-5011